Protein: ZC3HC1 (zinc finger C3HC-type containing 1)
Species: Homo sapiens
Database: PhosphoSitePlus regulatory sites
Protein type: Cell cycle regulation; Ubiquitin conjugating system
UniProt: Q86WB0

Modified sites with a known effect (8):
- S338 phosphorylation: DATFSPGsEQAEKSP | domain Rsm1 | function: molecular association, regulation; intracellular localization | process: cell growth, induced | protein binding: NPM-ALK (disrupted) | PMID 31434245
- S344 phosphorylation: GSEQAEKsPGPIVSR | domain Rsm1 | function: molecular association, regulation; intracellular localization | process: cell growth, induced | protein binding: NPM-ALK (disrupted) | PMID 31434245
- S354 phosphorylation: PIVSRTRsWDSSSPV | function: molecular association, regulation | process: cell cycle regulation; apoptosis, altered | protein binding: SKP1A (disrupted) | PMID 12748172; 16009132; 17389604
- S359 phosphorylation: TRSWDSSsPVDRPEP | function: molecular association, regulation | process: cell cycle regulation | protein binding: SKP1A (disrupted) | PMID 17389604
- S370 phosphorylation: RPEPEAAsPTTRTRP | function: molecular association, regulation; intracellular localization | process: cell growth, induced | protein binding: NPM-ALK (disrupted) | PMID 31434245
- S381 phosphorylation: RTRPVTRsMGTGDTP | function: molecular association, regulation; intracellular localization | process: cell growth, induced | protein binding: NPM-ALK (disrupted) | PMID 31434245
- T387 phosphorylation: RSMGTGDtPGLEVPS | function: molecular association, regulation; intracellular localization | process: cell growth, induced | protein binding: NPM-ALK (disrupted) | PMID 31434245
- S395 phosphorylation: PGLEVPSsPLRKAKR | function: molecular association, regulation; activity, inhibited | process: cell cycle regulation | protein binding: SKP1A (disrupted) | PMID 17389604; 27226629
